Type: protein
Organism: Homo sapiens

Curated causal relations that act on it:
1. CASP3 (Caspase-3) up-regulates the activity of [this protein] by cleavage.
  Evidence (PMID 9108473; Homo sapiens): DFF, a heterodimeric protein that functions downstream of caspase-3 to trigger DNA fragmentation during apoptosis. We have identified and purified from HeLa cytosol a protein that induces DNA fragmentation in coincubated nuclei after it is activated by caspase-3.
2. Caspase 3 complex (complex: CASP3) up-regulates the activity of [this protein] by cleavage.
  Evidence (PMID 9108473; Homo sapiens): DFF, a heterodimeric protein that functions downstream of caspase-3 to trigger DNA fragmentation during apoptosis. We have identified and purified from HeLa cytosol a protein that induces DNA fragmentation in coincubated nuclei after it is activated by caspase-3.

Regulated entity: DFFA
Identifier: O00273
Protein name: DNA fragmentation factor subunit alpha